Organism: Acinetobacter baumannii AB0057
Source: RegPrecise 3
Regulator type: RNA regulatory element
Size: 3 genes in 1 operons
Method: comparative genomics reconstruction; positions are relative to the first gene's start codon

Regulated operons:
- ahcY-metF-COG1385. Element: TAGTCGAGGGATGCT... at -138 (score 32.8). Genes: ahcY (AB57_2767): Adenosylhomocysteinase (EC 3.3.1.1); metF (AB57_2768): 5,10-methylenetetrahydrofolate reductase (EC 1.5.1.20); COG1385 (AB57_2769): Ribosomal RNA small subunit methyltransferase E.

Regulon: SAH_riboswitch regulon
Biological process: Methionine metabolism
Effector: S-adenosylhomocysteine
Regulator family: RF01057
Regulog: SAH_riboswitch - Moraxellaceae
